Organism: Homo sapiens

Ligands in cell-cell communication lists:
PDX1 (Pancreas/duodenum homeobox protein 1): listed by CellTalkDB, Cellinker (via LIANA), LIANA consensus, LRdb, OmniPath ligrecextra, iTALK; PMID 32196115, 8923459
D-Fructose: listed by MEBOCOST; metabolite transporter
D-Galactose: listed by MEBOCOST; metabolite transporter
D-Glucose: listed by MEBOCOST; metabolite transporter
D-Mannose: listed by MEBOCOST; metabolite transporter
Glucosamine: listed by MEBOCOST; metabolite transporter

Receptor: SLC2A2
Protein name: Solute carrier family 2, facilitated glucose transporter member 2